Dehydrogenation: reactions of human microbiome metabolites

Source: MiMeDB, the Microbial Metabolites Database

Reactions (main precursor => main product)
Succinyl-CoA => CoA; enzyme: Multifunctional 2-oxoglutarate metabolism enzyme; found in 48 microbes, among them Mycobacterium ulcerans, Mycobacterium smegmatis, Mycobacterium bovis, Mycobacterium vanbaalenii, Mycobacterium sp. KMS, Mycobacterium sp. JLS, Mycobacterium tuberculosis, Escherichia coli, Bacillus subtilis, Azotobacter vinelandii, Pseudomonas putida, Haemophilus influenzae, Ralstonia eutropha, Buchnera aphidicola, Delftia acidovorans, Mycobacterium sp. MCS, Rickettsia bellii, Staphylococcus aureus, Staphylococcus saprophyticus, Staphylococcus haemolyticus, Rickettsia felis, Staphylococcus epidermidis, Rickettsia typhi, Bartonella quintana, Mycobacterium avium, Bartonella vinsonii, Corynebacterium glutamicum, Rickettsia conorii, Mycobacterium leprae, Pseudomonas aeruginosa, Rickettsia prowazekii, Schizosaccharomyces pombe, Saccharomyces cerevisiae; source RHEA
(S)-mandelate => phenylglyoxylate; enzyme: (S)-mandelate dehydrogenase; found in 2 microbes, among them Pseudomonas putida, Rhodotorula graminis; source RHEA
(S)-mandelate => phenylglyoxylate; enzyme: (S)-mandelate dehydrogenase; found in 1 microbe, among them Pseudomonas putida; source RHEA
NAD => Hydrogen Ion; enzyme: Glucose 1-dehydrogenase; found in 1 microbe, among them Saccharolobus solfataricus; source RHEA
Water => Hydrogen Ion; enzyme: Aldehyde dehydrogenase; found in 67 microbes, among them Vibrio cholerae, Bacillus subtilis, Pseudomonas oleovorans, Cupriavidus necator, Escherichia coli, Pseudomonas sp., acetobutylicum, Geobacillus stearothermophilus, Ralstonia eutropha, Rhodococcus erythropolis, Mycobacterium bovis, Mycobacterium tuberculosis, Staphylococcus aureus, Staphylococcus saprophyticus, Staphylococcus haemolyticus, Staphylococcus epidermidis, Paenarthrobacter nicotinovorans, Streptomyces coelicolor, Deinococcus radiodurans, Rhodospirillum rubrum, Fusarium sp., Saccharomyces cerevisiae, Talaromyces stipitatus, Agaricus bisporus, Aspergillus nidulans, Cladosporium herbarum, Aspergillus niger, Alternaria alternata, Monascus purpureus, Fusarium fujikuroi, Fusarium verticillioides; source RHEA
5,10-Methylenetetrahydromethanopterin => 5,10-Methenyl-5,6,7,8-tetrahydromethanopterin; enzyme: F420-dependent methylenetetrahydromethanopterin dehydrogenase; found in 19 microbes, among them labreanum, marisnigri, Methanococcus maripaludis, Methanobrevibacter smithii, Methanococcus vannielii, Methanococcus aeolicus, Methanoregula boonei, Methanosphaerula palustris, Archaeoglobus fulgidus, Methanothermobacter marburgensis, Methanopyrus kandleri, Methanospirillum hungatei, Methanosphaera stadtmanae, Methanothermobacter thermautotrophicus, Methanocaldococcus jannaschii, Methanosarcina mazei, Methanosarcina acetivorans; source RHEA
5,10-Methylenetetrahydromethanopterin => 5,10-Methenyl-5,6,7,8-tetrahydromethanopterin; enzyme: F420-dependent methylenetetrahydromethanopterin dehydrogenase; found in 1 microbe, among them Methanothermobacter marburgensis; source RHEA
Oxygen => Hydrogen peroxide; enzyme: L-lactate oxidase; found in 4 microbes, among them Lactobacillus jensenii, Lysinibacillus sphaericus, Roseobacter sp. GAI101, Talaromyces stipitatus; source RHEA
Acetyl-CoA => CoA; enzyme: Dihydrolipoyllysine-residue acetyltransferase component of acetoin cleaving system; found in 41 microbes, among them Bacillus subtilis, Zymomonas mobilis, Escherichia coli, Azotobacter vinelandii, Geobacillus stearothermophilus, Ralstonia eutropha, Acholeplasma laidlawii, Haemophilus influenzae, Mycoplasma genitalium, Buchnera aphidicola, Mycobacterium bovis, Staphylococcus aureus, Mycoplasma pneumoniae, Mycobacterium tuberculosis, Rickettsia bellii, Mycoplasma capricolum, Rickettsia felis, Pseudomonas aeruginosa, Pseudomonas putida, Staphylococcus epidermidis, Rickettsia typhi, Leifsonia xyli, Corynebacterium glutamicum, Rickettsia conorii, Sinorhizobium meliloti, Rickettsia prowazekii, Schizosaccharomyces pombe, Saccharomyces cerevisiae, Neurospora crassa; source RHEA
4-Pyridoxic acid => 5-formyl-3-hydroxy-2-methylpyridine-4-carboxylic acid; enzyme: 4-pyridoxate dehydrogenase; found in 1 microbe; source RHEA
Hydrogen Ion => FADH2; enzyme: Broad-specificity linear acyl-CoA dehydrogenase FadE5; found in 7 microbes, among them Mycobacterium tuberculosis, Mycobacterium smegmatis, Escherichia coli, Salmonella enterica, Yersinia pestis; source RHEA
NADP(+) => Hydrogen Ion; enzyme: Aryl-alcohol dehydrogenase [NADP(+)]; found in 1 microbe, among them Phanerodontia chrysosporium; source RHEA
Water => Hydrogen Ion; enzyme: Long-chain-alcohol dehydrogenase 1; found in 2 microbes, among them thermodenitrificans; source RHEA
Isobutyryl-CoA => CoA; enzyme: Dihydrolipoyllysine-residue acyltransferase component of branched-chain alpha-ketoacid dehydrogenase complex; found in 4 microbes; source RHEA
Glycerol 3-phosphate => Dihydroxyacetone phosphate; enzyme: Probable anaerobic glycerol-3-phosphate dehydrogenase subunit B; found in 111 microbes, among them Halobacterium salinarum, Haloferax volcanii, Escherichia coli, Yersinia enterocolitica, Actinobacillus pleuropneumoniae, Enterobacter sp. 638, Vibrio cholerae, Haemophilus influenzae, Klebsiella pneumoniae, Actinobacillus succinogenes, Citrobacter koseri, Salmonella enterica, Haemophilus somnus, Shigella boydii, Vibrio fischeri, Escherichia fergusonii, Haemophilus parasuis, Pectobacterium carotovorum, Pseudomonas tolaasii, Shigella flexneri, Bacillus subtilis, Pseudomonas aeruginosa, Mycobacterium leprae, Mycobacterium bovis, Synechocystis sp. PCC 6803, Mycobacterium tuberculosis, Yersinia pestis, Staphylococcus aureus, Shigella dysenteriae, Shigella sonnei, Staphylococcus saprophyticus, Staphylococcus haemolyticus, Staphylococcus epidermidis, succiniciproducens, pseudotuberculosis, Pectobacterium atrosepticum, Photobacterium profundum, Vibrio vulnificus, Haemophilus ducreyi, Pasteurella multocida, Schizosaccharomyces pombe, Saccharomyces cerevisiae, Encephalitozoon cuniculi; source RHEA
Pyruvic acid => Carbon dioxide; enzyme: Pyruvate dehydrogenase E1 component; found in 61 microbes, among them Mycobacterium smegmatis, Zymomonas mobilis, Staphylococcus aureus, Escherichia coli, Azotobacter vinelandii, Geobacillus stearothermophilus, Bacillus subtilis, Acholeplasma laidlawii, Haemophilus influenzae, Mycoplasma genitalium, Buchnera aphidicola, Mycoplasma pneumoniae, Mycobacterium tuberculosis, Rickettsia bellii, Bacillus cereus, Rickettsia felis, Ralstonia eutropha, Pseudomonas aeruginosa, Staphylococcus epidermidis, Rickettsia typhi, Leifsonia xyli, Corynebacterium glutamicum, Rickettsia conorii, Sinorhizobium meliloti, Rickettsia prowazekii, Kluyveromyces lactis, Saccharomyces cerevisiae, Schizosaccharomyces pombe; source RHEA
Pyruvic acid => Carbon dioxide; enzyme: Pyruvate dehydrogenase E1 component subunit beta, mitochondrial; found in 1 microbe, among them Saccharomyces cerevisiae; source RHEA
NAD => 3-dehydrocarnitine; enzyme: L-carnitine dehydrogenase; found in 17 microbes, among them Streptomyces griseus, Nocardiopsis dassonvillei, Rhizobium sp., Pseudomonas sp., Bacillus cereus, Pseudomonas syringae, Ruegeria pomeroyi, Burkholderia mallei, Burkholderia pseudomallei, Agrobacterium tumefaciens, Pseudomonas putida, Staphylococcus epidermidis, Oceanobacillus iheyensis, Sinorhizobium meliloti, Streptomyces coelicolor, Mesorhizobium japonicum, Pseudomonas aeruginosa; source RHEA
di-mu-Sulfido-diiron(2+) => di-mu-Sulfido-diiron(1+); enzyme: Molybdenum-containing formylmethanofuran dehydrogenase 1 subunit C; found in 13 microbes, among them Methanothermobacter thermautotrophicus, Methanothermobacter wolfeii, Methanococcus maripaludis, Methanocaldococcus jannaschii, Methanothermobacter marburgensis, Methanosarcina barkeri, Methanopyrus kandleri; source RHEA
Iron(3+) => Hydrogen Ion; enzyme: Polyvinylalcohol dehydrogenase; found in 2 microbes; source RHEA
Hydrogen Ion => NADP(+); enzyme: 7beta-hydroxysteroid dehydrogenase; found in 4 microbes; source RHEA
Water => Hydrogen Ion; enzyme: Quinohemoprotein amine dehydrogenase subunit gamma; found in 1 microbe, among them Paracoccus denitrificans; source RHEA
NAD => Hydrogen Ion; enzyme: Fatty acid oxidation complex subunit alpha; found in 203 microbes, among them Aeromonas hydrophila, Shewanella sp. ANA-3, Escherichia coli, Yersinia enterocolitica, Shewanella sp. W3-18-1, Shewanella amazonensis, Shewanella baltica, Shewanella loihica, Aeromonas salmonicida, Yersinia pestis, Stutzerimonas stutzeri, Enterobacter sp. 638, mendocina, Shewanella putrefaciens, Vibrio cholerae, Pseudomonas putida, Psychrobacter sp. PRwf-1, Klebsiella pneumoniae, Pseudomonas aeruginosa, pseudotuberculosis, Cronobacter sakazakii, Vibrio campbellii, Citrobacter koseri, Shewanella sediminis, Serratia proteamaculans, Shewanella pealeana, Salmonella enterica, Shewanella halifaxensis, Acinetobacter baumannii, Shewanella woodyi, Shigella boydii, Vibrio fischeri, Aliivibrio salmonicida, Escherichia fergusonii, Vibrio splendidus, Shewanella piezotolerans, Pseudomonas fluorescens, Pectobacterium carotovorum, Bacillus subtilis, Pseudomonas fragi, Deinococcus radiodurans, Shewanella frigidimarina, Syntrophomonas wolfei, Shewanella sp. MR-4, Shewanella sp. MR-7, Shigella flexneri, Pseudomonas entomophila, Psychrobacter cryohalolentis, Shigella dysenteriae, Shigella sonnei, psychrerythraea, Pseudomonas syringae, Psychrobacter arcticus, Rickettsia felis, Idiomarina loihiensis; source RHEA
Glycine => Carbon dioxide; enzyme: Probable glycine dehydrogenase (decarboxylating) subunit 1; found in 525 microbes, among them Staphylothermus marinus, Metallosphaera sedula, Halobacterium salinarum, Thermococcus onnurineus, Sulfolobus islandicus, Thermococcus gammatolerans, Pyrococcus horikoshii, Sulfolobus acidocaldarius, Thermococcus kodakarensis, Pyrococcus furiosus, Sulfolobus tokodaii, Thermoplasma volcanium, Sulfolobus solfataricus, Thermoplasma acidophilum, Pyrococcus abyssi, Aeropyrum pernix, Listeria welshimeri, Burkholderia cenocepacia, Shewanella sp. ANA-3, Magnetococcus marinus, Gramella forsetii, Francisella tularensis, Mycobacterium avium, Bacillus thuringiensis, Escherichia coli, Chlorobium phaeobacteroides, Yersinia enterocolitica, Mycobacterium bovis, Neisseria meningitidis, Shewanella sp. W3-18-1, Shewanella amazonensis, Psychromonas ingrahamii, Burkholderia mallei, Desulfovibrio vulgaris, Halorhodospira halophila, Prochlorococcus marinus, Shewanella baltica, Burkholderia pseudomallei, Rhodobacter sphaeroides, Shewanella loihica, thermodenitrificans, Desulfotomaculum reducens, Burkholderia vietnamiensis, Chlorobium phaeovibrioides, Mycobacterium gilvum, Yersinia pestis, Stutzerimonas stutzeri, Enterobacter sp. 638, Shewanella putrefaciens, Bradyrhizobium sp. ORS278, Bradyrhizobium sp. BTAi1, Vibrio cholerae, Flavobacterium johnsoniae, Geobacter uraniireducens, Synechococcus sp. RCC307, Legionella pneumophila, Thermotoga petrophila, Staphylococcus aureus, Mycobacterium tuberculosis, Sphingomonas wittichii, Brucella ovis, Thermosipho melanesiensis, Klebsiella pneumoniae, Sinorhizobium medicae, pseudotuberculosis, Bacillus cytotoxicus, Anaeromyxobacter sp. Fw109-5, Fervidobacterium nodosum, Parvibaculum lavamentivorans, Xanthobacter autotrophicus, Cronobacter sakazakii, Vibrio campbellii, amyloliquefaciens, Citrobacter koseri, Thermotoga lettingae, Bacillus pumilus, Shewanella sediminis, Serratia proteamaculans, Shewanella pealeana, Azorhizobium caulinodans, Dinoroseobacter shibae, Alkaliphilus oremlandii, Burkholderia multivorans, Sorangium cellulosum, Bordetella petrii, burnetii, Brucella canis, Salmonella enterica, Bacillus weihenstephanensis, Brucella suis, Caulobacter sp. K31, Shewanella halifaxensis, Francisella philomiragia, Candidatus Endomicrobium trichonymphae, Lysinibacillus sphaericus, Shewanella woodyi, Thermotoga sp. RQ2, Streptomyces griseus, Exiguobacterium sibiricum, Burkholderia ambifaria, Stenotrophomonas maltophilia, Beijerinckia indica, Nostoc punctiforme; source RHEA
D-Glucose => Gluconolactone; enzyme: Quinoprotein glucose dehydrogenase A; found in 1 microbe, among them Acinetobacter calcoaceticus; source RHEA
L-Sorbose => 1-dehydro-L-sorbose; enzyme: L-sorbose 1-dehydrogenase; found in 1 microbe, among them Gluconobacter oxydans; source RHEA
Aromatic oxo acid => (R)-Carvone; enzyme: (-)-trans-carveol dehydrogenase; found in 1 microbe, among them Rhodococcus erythropolis; source RHEA
Ethanol => Acetaldehyde; enzyme: Alcohol dehydrogenase (quinone), dehydrogenase subunit; found in 7 microbes, among them Gluconobacter oxydans, Acetobacter aceti; source RHEA
formate => Carbon dioxide; enzyme: Formate dehydrogenase H; found in 1 microbe, among them Escherichia coli; source RHEA
aldehydo-D-glucose 6-phosphate => 6-Phosphonoglucono-D-lactone; enzyme: F420-dependent glucose-6-phosphate dehydrogenase; found in 23 microbes, among them Mycobacterium avium, Mycobacterium smegmatis, Mycobacterium gilvum, Kineococcus radiotolerans, Mycobacterium abscessus, Mycobacterium leprae, Rhodococcus erythropolis, Beutenbergia cavernae, Nakamurella multipartita, Gordonia bronchialis, Kribbella flavida, Tsukamurella paurometabola, Segniliparus rotundus, mediterranei, equi, calvum, Microbacterium testaceum, Mycobacterium tuberculosis, Rhodococcus jostii, Nocardia farcinica, Mycolicibacterium fortuitum; source RHEA
D-Proline => 1-Pyrroline-2-carboxylic acid; enzyme: D-proline dehydrogenase; found in 1 microbe; source RHEA
Pyruvic acid => Acetic acid; enzyme: Pyruvate dehydrogenase [ubiquinone]; found in 1 microbe, among them Escherichia coli; source RHEA
Protoporphyrinogen IX => Protoporphyrin IX; enzyme: Protoporphyrinogen IX dehydrogenase [quinone]; found in 4 microbes, among them Escherichia coli, Salmonella enterica; source RHEA
L-Dihydroorotic acid => orotate; enzyme: Dihydroorotate dehydrogenase (quinone); found in 384 microbes, among them Halobacterium salinarum, Natronomonas pharaonis, Haloarcula marismortui, Arthrobacter sp. FB24, Burkholderia cenocepacia, Aeromonas hydrophila, Shewanella sp. ANA-3, Gramella forsetii, Mycobacterium ulcerans, Mycobacterium smegmatis, Escherichia coli, Yersinia enterocolitica, Azoarcus sp. BH72, Mycobacterium bovis, Neisseria meningitidis, Shewanella sp. W3-18-1, Shewanella amazonensis, Nocardioides sp. JS614, Psychromonas ingrahamii, Mycobacterium vanbaalenii, Acidovorax citrulli, Marinobacter nauticus, Mycobacterium sp. KMS, bacilliformis, Burkholderia mallei, Polaromonas naphthalenivorans, Acidovorax sp. JS42, Verminephrobacter eiseniae, Halorhodospira halophila, Methylibium petroleiphilum, Shewanella baltica, Acinetobacter baumannii, Actinobacillus pleuropneumoniae, Burkholderia pseudomallei, Rhodobacter sphaeroides, Mycobacterium sp. JLS, Shewanella loihica, Herminiimonas arsenicoxydans, Corynebacterium glutamicum, Aeromonas salmonicida, Polynucleobacter necessarius, Mycobacterium gilvum, Yersinia pestis, Stutzerimonas stutzeri, Enterobacter sp. 638, Salinispora tropica, mendocina, Shewanella putrefaciens, Bradyrhizobium sp. ORS278, Clavibacter michiganensis, Bradyrhizobium sp. BTAi1, Dichelobacter nodosus, Vibrio cholerae, Flavobacterium johnsoniae, Legionella pneumophila, Mycobacterium tuberculosis, Haemophilus influenzae, Roseiflexus sp. RS-1, Brucella ovis, Psychrobacter sp. PRwf-1, Flavobacterium psychrophilum, Nitratiruptor sp. SB155-2, Sulfurovum sp. NBC37-1, Janthinobacterium sp. Marseille, Klebsiella pneumoniae, Sinorhizobium medicae, Pseudomonas aeruginosa, Actinobacillus succinogenes, Marinomonas sp. MWYL1, Kineococcus radiotolerans, Ochrobactrum anthropi, pseudotuberculosis, Anaeromyxobacter sp. Fw109-5, Parvibaculum lavamentivorans, Xanthobacter autotrophicus, Cronobacter sakazakii, Vibrio campbellii, Roseiflexus castenholzii, Citrobacter koseri, Shewanella sediminis, Serratia proteamaculans, Shewanella pealeana, Azorhizobium caulinodans, Salinispora arenicola, Burkholderia multivorans, Delftia acidovorans, Agrobacterium tumefaciens, Bordetella petrii, Bartonella tribocorum, burnetii, Brucella canis, Salmonella enterica, Chloroflexus aurantiacus, Acaryochloris marina, Brucella suis, Pseudomonas putida, Xanthomonas campestris, Shewanella halifaxensis, Xylella fastidiosa, Shewanella woodyi, Mycobacterium abscessus, Streptomyces griseus, Cyanothece sp. ATCC 51142, Leptothrix cholodnii, Stenotrophomonas maltophilia, Kocuria rhizophila, Mycobacterium marinum, Nostoc punctiforme, Burkholderia phymatum, Brucella abortus, Xanthomonas oryzae, Shigella boydii, Akkermansia muciniphila, Helicobacter pylori, tasmaniensis, Methylacidiphilum infernorum, Cellvibrio japonicus, Rhizobium etli, Rhodopseudomonas palustris, Cupriavidus taiwanensis, Proteus mirabilis, Anaeromyxobacter sp. K, Acidithiobacillus ferrooxidans, Vibrio fischeri, Rhizobium leguminosarum, Aliivibrio salmonicida, Coxiella burnetii; source RHEA
Ethanol => Acetaldehyde; enzyme: Quinoprotein ethanol dehydrogenase; found in 3 microbes, among them Pseudomonas putida, Amycolatopsis methanolica, Rhodococcus erythropolis; source RHEA
6-hydroxypseudooxynicotine => 2,6-dihydroxypseudooxynicotine; enzyme: 6-hydroxypseudooxynicotine dehydrogenase complex subunit alpha; found in 3 microbes, among them Paenarthrobacter nicotinovorans; source RHEA
NAD => Hydrogen Ion; enzyme: L-sulfolactate dehydrogenase; found in 3 microbes, among them Methanothermobacter thermautotrophicus, Methanocaldococcus jannaschii; source RHEA
D-Glyceraldehyde => Glyceric acid; enzyme: Glyceraldehyde dehydrogenase large chain; found in 3 microbes, among them Sulfolobus acidocaldarius; source RHEA
D-2-Hydroxyglutaric acid => alpha-Ketoglutarate; enzyme: D-2-hydroxyglutarate dehydrogenase; found in 2 microbes, among them Stutzerimonas stutzeri, Xanthomonas citri; source RHEA
di-mu-Sulfido-diiron(2+) => di-mu-Sulfido-diiron(1+); enzyme: F(420)H(2) dehydrogenase subunit F; found in 1 microbe, among them Methanosarcina mazei; source RHEA
all-trans-4,4'-diapolycopene-4,4'-dial => all-trans-4,4'-diapolycopene-4,4'-dioic acid; enzyme: 4,4'-diapolycopene-4,4'-dial dehydrogenase; found in 2 microbes, among them Methylomonas sp.; source RHEA
NADP(+) => Hydrogen Ion; enzyme: L-2-hydroxycarboxylate dehydrogenase (NAD(P)(+)); found in 1 microbe, among them Methanocaldococcus jannaschii; source RHEA
D-Arginine => 2-Oxoarginine; enzyme: FAD-dependent catabolic D-arginine dehydrogenase DauA; found in 1 microbe, among them Pseudomonas aeruginosa; source RHEA
3-oxochol-4-en-24-oyl-CoA => (22E)-3-oxo-chol-4,22-dien-24-oyl-CoA; enzyme: Acyl-CoA dehydrogenase FadE34; found in 1 microbe, among them Mycobacterium tuberculosis; source RHEA
(25S)-3-oxocholest-4-en-26-oyl-CoA => 3-oxo-cholest-4,24-dien-26-oyl-CoA; enzyme: Acyl-CoA dehydrogenase FadE27; found in 2 microbes, among them Mycobacterium tuberculosis; source RHEA
lactic acid => di-mu-Sulfido-diiron(2+); enzyme: Lactate dehydrogenase (NAD(+),ferredoxin) subunit LctB; found in 3 microbes; source RHEA
Shikimate => 3-Dehydroshikimic acid; enzyme: Quinate/shikimate dehydrogenase (quinone); found in 1 microbe, among them Acinetobacter sp. ADP1; source RHEA
Caffeine => 1,3,7-Trimethyluric acid; enzyme: Caffeine dehydrogenase subunit alpha; found in 3 microbes; source RHEA
Hydrogen Ion => FADH2; enzyme: Broad-specificity linear acyl-CoA dehydrogenase FadE5; found in 6 microbes, among them Mycobacterium tuberculosis, acetobutylicum, Megasphaera elsdenii, Syntrophomonas wolfei, Mycobacterium smegmatis; source RHEA
Glutaryl-CoA => (2E)-Glutaconyl-CoA; enzyme: Glutaryl-CoA dehydrogenase; found in 1 microbe; source RHEA
4-Pregnen-20,21-diol-3-one => Deoxycorticosterone; enzyme: 2-dehydro-3-deoxy-D-gluconate 5-dehydrogenase; found in 1 microbe, among them Escherichia coli; source RHEA
Copper => Cu(+); enzyme: Aralkylamine dehydrogenase light chain; found in 2 microbes, among them Alcaligenes faecalis; source RHEA
1-Butanol => Butanal; enzyme: 1-butanol dehydrogenase (quinone); found in 1 microbe, among them Thauera butanivorans; source RHEA
Water => Sulfate; enzyme: Sulfite dehydrogenase subunit A; found in 1 microbe, among them Allochromatium vinosum; source RHEA
Iron(3+) => Hydrogen Ion; enzyme: Methanol dehydrogenase [cytochrome c] subunit 1; found in 8 microbes, among them Paracoccus denitrificans, Methylobacterium extorquens, Methylobacterium organophilum, Methylophilus methylotrophus, Methylomonas sp.; source RHEA
Iron(3+) => Hydrogen Ion; enzyme: Quinoprotein ethanol dehydrogenase; found in 2 microbes, among them Pseudomonas putida, Pseudomonas aeruginosa; source RHEA
Androstanedione => Androstenedione; enzyme: 3-oxo-5-alpha-steroid 4-dehydrogenase; found in 1 microbe, among them Comamonas testosteroni; source RHEA
Copper => Cu(+); enzyme: Quinohemoprotein alcohol dehydrogenase; found in 3 microbes, among them Comamonas testosteroni, Pseudomonas putida; source RHEA
D-Lactic acid => Pyruvic acid; enzyme: Quinone-dependent D-lactate dehydrogenase; found in 3 microbes, among them Escherichia coli, Haemophilus influenzae, Corynebacterium glutamicum; source RHEA
L-Arginine => 2-Oxoarginine; enzyme: L-amino acid dehydrogenase; found in 1 microbe, among them Synechocystis sp. PCC 6803; source RHEA
Hydrogen Ion => FADH2; enzyme: L-prolyl-[peptidyl-carrier protein] dehydrogenase; found in 3 microbes, among them Streptomyces coelicolor, Pseudomonas fluorescens; source RHEA
NAD => Hydrogen Ion; enzyme: 3alpha-hydroxy bile acid-CoA-ester 3-dehydrogenase 1/3; found in 2 microbes, among them Clostridium scindens; source RHEA
L-2-Hydroxyglutaric acid => alpha-Ketoglutarate; enzyme: L-2-hydroxyglutarate dehydrogenase; found in 3 microbes, among them Salmonella enterica, Escherichia coli; source RHEA
L-2-Hydroxyglutaric acid => alpha-Ketoglutarate; enzyme: L-2-hydroxyglutarate dehydrogenase; found in 1 microbe, among them Escherichia coli; source RHEA
NAD => Hydrogen Ion; enzyme: D-guloside 3-dehydrogenase; found in 2 microbes, among them Escherichia coli, Shigella flexneri; source RHEA
NAD => Hydrogen Ion; enzyme: D-glucoside 3-dehydrogenase; found in 1 microbe, among them Escherichia coli; source RHEA
Protoporphyrinogen IX => Protoporphyrin IX; enzyme: Protoporphyrinogen IX dehydrogenase [quinone]; found in 4 microbes; source RHEA
D-Xylofuranose => D-xylono-1,4-lactone; enzyme: D-xylose 1-dehydrogenase [NADP(+)] 1; found in 2 microbes, among them Haloferax volcanii, Haloarcula marismortui; source RHEA
D-Malate => Oxalacetic acid; enzyme: D-2-hydroxyglutarate dehydrogenase; found in 2 microbes, among them Stutzerimonas stutzeri, Xanthomonas citri; source RHEA
D-Malate => Oxalacetic acid; enzyme: D-2-hydroxyglutarate dehydrogenase; found in 1 microbe, among them Stutzerimonas stutzeri; source RHEA
Glycerol 3-phosphate => Dihydroxyacetone phosphate; enzyme: Glycerol 3-phosphate dehydrogenase; found in 1 microbe; source RHEA
L-Leucine => Ketoleucine; enzyme: L-amino acid dehydrogenase; found in 1 microbe; source RHEA
L-Glutamic acid => alpha-Ketoglutarate; enzyme: L-amino acid dehydrogenase; found in 1 microbe; source RHEA
L-Isoleucine => 2-Keto-3-methyl-valerate; enzyme: L-amino acid dehydrogenase; found in 1 microbe; source RHEA